MNXR169448: reaction in the MetaNetX namespace

Reaction: N-(12S)-hydroperoxy-(5Z,8Z,10E,14Z)-eicosatetraenoyl-taurine = N-(5Z,8Z,11Z,14Z)-eicosatetraenoyl-taurine + O2
Mass and charge balanced.
Compounds:
- N-(12S)-hydroperoxy-(5Z,8Z,10E,14Z)-eicosatetraenoyl-taurine (MNXM163447; chebi:132061), C22H36NO6S, charge -1, SMILES CCCCC/C=C\C[C@@H](/C=C/C=C\C/C=C\CCCC(=O)NCCS(=O)(=O)[O-])OO
- N-(5Z,8Z,11Z,14Z)-eicosatetraenoyl-taurine (MNXM63650; chebi:132060), C22H36NO4S, charge -1, SMILES CCCCC/C=C\C/C=C\C/C=C\C/C=C\CCCC(=O)NCCS(=O)(=O)[O-]
- O2 (MNXM735438; chebi:15379), O2, charge 0, SMILES O=O

The same reaction in each source database:
- Rhea 50160: N-(5Z,8Z,11Z,14Z)-eicosatetraenoyl-taurine + O2 = N-(12S)-hydroperoxy-(5Z,8Z,10E,14Z)-eicosatetraenoyl-taurine
